Nicotinate and nicotinamide metabolism in Homo sapiens
Subsystem of Human-GEM, a genome-scale metabolic model of Homo sapiens. It holds 38 reactions and 43 genes.

reaction | equation | compartment | EC | gene rule | PMID
Isocitrate:NADP+ oxidoreductase (decarboxylating) | isocitrate + NADP+ <-> AKG + CO2 + NADPH | peroxisome | 1.1.1.42 | IDH1 | 15173171, 10521434
NADH:ferricytochrome-b5 oxidoreductase | 2 ferricytochrome B5 + NADH <-> 2 ferrocytochrome B5 + H+ + NAD+ | cytosol | 1.6.2.2 | CYB5R4 or CYB5R3 or CYB5R1 or CYB5R2 or CYB5RL | 2500149, 6841358, 7294831, 8143727
3-Hydroxyanthranilate:oxygen 3,4-oxidoreductase (decyclizing) | 3-hydroxyanthranilate + O2 -> 2-amino-3-carboxymuconate semialdehyde + H+ | cytosol | 1.13.11.6 | HAAO | 12007609
Nicotinate-nucleotide:pyrophosphate phosphoribosyltransferase (carboxylating) | 2 H+ + PRPP + quinolinate -> CO2 + nicotinate ribonucleotide + PPi | cytosol | 2.4.2.19 | QPRT | 17868694
nicotinate D-ribonucleotide phosphohydrolase | H2O + nicotinate ribonucleotide -> nicotinate D-ribonucleoside + Pi | cytosol | 3.1.3.5 | ACP3 or NT5C3A or NT5C or NT5E or NT5C3B or NT5C1B or NT5C2 | 11690631, 17405878, 6284244, 7999131
ATP:beta-D-ribosylnicotinate 5-phosphotransferase | ATP + nicotinate D-ribonucleoside -> ADP + H+ + nicotinate ribonucleotide | cytosol | 2.7.1.173 | NMRK2 or NMRK1 | -
ATP:nicotinamide-nucleotide adenylyltransferase | ATP + H+ + nicotinate ribonucleotide -> deamido-NAD + PPi | cytosol | 2.7.7.1, 2.7.7.18 | NMNAT2 or NMNAT3 or NMNAT1 | -
Deamino-NAD+ nucleotidohydrolase | deamido-NAD + H2O -> AMP + 2 H+ + nicotinate ribonucleotide | cytosol | 3.6.1.22, 3.6.1.9 | NUDT12 or ENPP3 or ENPP1 | 11579996, 11946484
Deamido-NAD+:L-glutamine amido-ligase (AMP-forming) | ATP + deamido-NAD + glutamine + H2O -> AMP + glutamate + H+ + NAD+ + PPi | cytosol | 6.3.5.1 | NADSYN1 | 11947665, 12547821, 2107886
deamido-NAD+:ammonia ligase (AMP-forming) | ATP + deamido-NAD + NH3 -> AMP + NAD+ + PPi | cytosol | 6.3.5.1 | NADSYN1 | -
Nicotinate D-ribonucleoside:orthophosphate ribosyltransferase | nicotinate D-ribonucleoside + Pi -> H+ + nicotinate + ribose-1-phosphate | cytosol | 2.4.2.1 | PNP | 2301, 37803
nicotinate phosphoribosyltransferase (nicotinate) | H+ + nicotinate + PRPP -> nicotinate ribonucleotide + PPi | cytosol | 6.3.4.21 | NAPRT | 17604275
purine nucleoside phosphorylase (nicotinamide) | H+ + nicotinamide + ribose-1-phosphate <-> nicotinamide ribonucleoside + Pi | cytosol | 2.4.2.1 | PNP | -
ribosylnicotinamide kinase (nicotinamide ribonucleoside) | ATP + nicotinamide ribonucleoside -> ADP + H+ + nicotinamide D-ribonucleotide | cytosol | 2.7.1.22 | NMRK2 or NMRK1 | -
nicotinamide-D-ribonucleotide amidohydrolase | H2O + nicotinamide D-ribonucleotide -> H+ + NH3 + nicotinate ribonucleotide | cytosol | 3.5.1.42 | - | 7021549
5'-nucleotidase (nicotinamide D-ribonucleotide) | H2O + nicotinamide D-ribonucleotide -> nicotinamide ribonucleoside + Pi | cytosol | 3.1.3.5 | ACP3 or NT5C3A or NT5C or NT5E or NT5C3B or NT5C1B or NT5C2 | -
Nicotinamide-Nucleotide Adenylyltransferase | ATP + H+ + nicotinamide D-ribonucleotide -> NAD+ + PPi | cytosol | 2.7.4.6 | NMNAT2 or NMNAT3 | -
nudix hydrolase (H2O) | H2O + NAD+ -> AMP + 2 H+ + nicotinamide D-ribonucleotide | cytosol | 3.6.1.22 | NUDT12 | -
nicotinamide-nucleotide adenylyltransferase (nicotinamide D-ribonucleotide) | ATP + H+ + nicotinamide D-ribonucleotide -> NAD+ + PPi | mitochondria | 2.7.7.1 | NMNAT2 or NMNAT3 or NMNAT1 | -
ATP:NAD+ 2'-phosphotransferase | ATP + NAD+ -> ADP + H+ + NADP+ | mitochondria | 2.7.1.23 | NADK2 | 11594753
ATP:NAD+ 2'-phosphotransferase | ATP + NAD+ -> ADP + H+ + NADP+ | cytosol | 2.7.1.23 | NADK | 11594753
NADP+ 2'-phosphohydrolase | H2O + NADP+ -> NAD+ + Pi | cytosol | 3.1.3.2 | ACP3 or ACP5 or ACP4 or PXYLP1 or ACP7 | -
ATP:nicotinamide-nucleotide adenylyltransferase | ATP + H+ + nicotinate ribonucleotide -> deamido-NAD + PPi | nucleus | 2.7.7.1 | NMNAT1 | -
deamido-NAD+:ammonia ligase (AMP-forming) | ATP + deamido-NAD + NH3 -> AMP + NAD+ + PPi | nucleus | 6.3.5.1 | NADSYN1 | -
NAD+ glycohydrolase | H2O + NAD+ -> ADP-ribose + H+ + nicotinamide | extracellular | 3.2.2.5 | CD38 or BST1 | -
NAD+ glycohydrolase | H2O + NAD+ -> ADP-ribose + H+ + nicotinamide | cytosol | 3.2.2.5 | CD38 | -
nicotinamide-D-ribonucleotide:diphosphate phospho-alpha-D-ribosyltransferase | H+ + nicotinamide + PRPP -> nicotinamide D-ribonucleotide + PPi | cytosol | 2.4.2.12 | NAMPT | 12555668, 1443581, 14612543, 4344987, 6176238
S-Adenosyl-L-methionine:nicotinamide N-methyltransferase | nicotinamide + SAM -> 1-methylnicotinamide + SAH | cytosol | 2.1.1.1 | NNMT | -
Aldehyde:oxygen oxidoreductase | 1-methylnicotinamide + H2O + O2 -> H+ + H2O2 + N1-methyl-4-pyridone-5-carboxamide | cytosol | 1.2.3.1 | AOX1 | -
Aldehyde:oxygen oxidoreductase | 1-methylnicotinamide + H2O + O2 -> H+ + H2O2 + N1-methyl-2-pyridone-5-carboxamide | cytosol | 1.2.3.1 | AOX1 | -
NAD+:protein-L-arginine ADP-D-ribosyltransferase | [protein]-L-arginine + NAD+ -> [protein]-omega-N-(ADP-D-ribosyl)-L-arginine + H+ + nicotinamide | cytosol | 2.4.2.31 | SIRT6 or ART4 or ART1 or ART3 or ART5 | -
NAD+:protein-L-arginine ADP-D-ribosyltransferase | [protein]-L-arginine + H2O + NAD+ -> [protein] + H+ + N(omega)-(ADP-D-ribosyl)-L-arginine + nicotinamide | cytosol | 2.4.2.31 | SIRT6 or ART4 or ART1 or ART3 or ART5 | -
NADP+:nicotinate ADP-ribosyltransferase | H2O + NADP+ -> ADP-ribose-2-phosphate + H+ + nicotinamide | cytosol | 3.2.2.5 | CD38 | -
NADP+:nicotinate ADP-ribosyltransferase | H2O + NADP+ -> ADP-ribose-2-phosphate + H+ + nicotinamide | extracellular | 3.2.2.5 | CD38 | -
nicotinamide nucleotide adenylyltransferase (nicotinamide D-ribonucleotide) | ATP + H+ + nicotinamide D-ribonucleotide -> NAD+ + PPi | nucleus | 2.7.7.1 | NMNAT1 | -
Nicotinate-Nucleotide Adenylyltransferase, Mitochondrial | ATP + H+ + nicotinate ribonucleotide -> deamido-NAD + PPi | mitochondria | 2.7.7.18 | NMNAT3 | 12574164
NADP+ 2'-phosphohydrolase (NOCT) | H2O + NADP+ -> NAD+ + Pi | mitochondria | 3.1.3.108 | NOCT | -
NADPH 2'-phosphohydrolase (NOCT) | H2O + NADPH -> NADH + Pi | mitochondria | 3.1.3.108 | NOCT | -

Genes: IDH1, CYB5R4, CYB5R3, CYB5R1, CYB5R2, CYB5RL, HAAO, QPRT, ACP3, NT5C3A, NT5C, NT5E, NT5C3B, NT5C1B, NT5C2, NMRK2, NMRK1, NAPRT, NUDT12, ENPP3, ENPP1, NMNAT2, NMNAT3, NMNAT1, NADSYN1, NAMPT, NADK2, NADK, ACP5, ACP4, PXYLP1, ACP7, PNP, CD38, BST1, SIRT6, ART4, ART1, ART3, ART5, NNMT, AOX1, NOCT